Pathway: 1,6-anhydro-N-acetylmuramate degradation
Organism: Escherichia fergusonii (strain ATCC 35469 / DSM 13698 / CCUG 18766 / IAM 14443 / JCM 21226 / LMG 7866 / NBRC 102419 / NCTC 12128 / CDC 0568-73)

Class: Amino-sugar metabolism

Member: Anhydro-N-acetylmuramic acid kinase, gene anmK (EFER_1403), UniProt B7LQN0, EC 2.7.1.170
  1,6-anhydro-N-acetyl-beta-muramate + ATP + H2O = N-acetyl-D-muramate 6-phosphate + ADP + H(+) [RHEA:24952]
  Function: Catalyzes the specific phosphorylation of 1,6-anhydro-N-acetylmuramic acid (anhMurNAc) with the simultaneous cleavage of the 1,6-anhydro ring, generating MurNAc-6-P. Is required for the utilization of anhMurNAc either imported from the medium or derived from its own cell wall murein, and thus plays a role in cell wall recycling.
  Evidence for the pathway: by sequence model
Member: N-acetylmuramic acid 6-phosphate etherase, gene murQ (EFER_0744), UniProt B7LKK7, EC 4.2.1.126
  N-acetyl-D-muramate 6-phosphate + H2O = N-acetyl-D-glucosamine 6-phosphate + (R)-lactate [RHEA:26410]
  Function: Specifically catalyzes the cleavage of the D-lactyl ether substituent of MurNAc 6-phosphate, producing GlcNAc 6-phosphate and D-lactate. Together with AnmK, is also required for the utilization of anhydro-N-acetylmuramic acid (anhMurNAc) either imported from the medium or derived from its own cell wall murein, and thus plays a role in cell wall recycling.
  Evidence for the pathway: by sequence model
